Candidate Homo sapiens genes, from OCR of the figure and alias matching: ELOVL2, FADS2, ELOVL5, FADS1

Caption: LCPUFA synthesis pathway. Key fatty acids are highlighted in red, while enzymes are in grey boxes (created in BioRender. Mutch, D. [2025] https://BioRender.com/sjd7saa)
Paper: Molecular Insights into the Functional Roles of Variants in the FADS Gene Cluster on Omega-3 Long-Chain Polyunsaturated Fatty Acid Synthesis. Makaila Coulson, et al. Lifestyle Genom. 2026;19(1). PMC12774425, F1
Pathway figure: LCPUFA synthesis pathway
